Possible Homo sapiens genes, matched automatically to the figure's text: TFR2, HFE, ERFE

Caption: Hepcidin regulation and action in non-cancerous tissue. The major regulators of hepcidin expression in hepatocytes are iron status, inflammatory signals and erythropoietic drive. Iron status is sensed by bone morphogenetic protein 6 (BMP6), transferrin receptor 2 (TFR2) and hemochromatosis protein (HFE). BMP6 is produced by non-parenchymal liver cells (LSEC). BMP6 binds with BMP receptor (BMPR), which activates the SMAD pathway. Phosphorylated SMAD molecules induce HAMP (hepcidin antimicrobial peptide) expression. Inflammation induces hepcidin expression by activating the janus kinase 2-signal transducer and activator of transcription 3 (JAK2/STAT3) pathway. Erythropoietic drive is a negative hepcidin regulator that acts by suppressing hepcidin expression through newly discovered erythroferrone (ERFE). Hepcidin mode of action is realized through induction of ferroportin (FPN) degradation in target cells, which causes sequestration of iron in cells.
Paper: Differential regulation of hepcidin in cancer and non-cancer tissues and its clinical implications. Driton Vela, et al. Exp Mol Med. 2018 Feb;50(2):e436. PMC5903825, Figure 1
Pathway figure: Hepcidin regulation and action in non-cancerous tissue
